Pathway figure: Cell specific APC protective signaling pathways
Paper: Can adjunctive therapies augment the efficacy of endovascular thrombolysis? A potential role for activated protein C. Arun Paul Amar, et al. Neuropharmacology. ;134(Pt B):293-301. PMC5857404, F3

Caption: Cell specific APC protective signaling pathways. A) In endothelial cells, APC helps to seal the BBB and is vasculoprotective. APC/EPCR activates PAR-1 and inhibits caspase-8 activation of caspase-3, thereby limiting the extrinsic apoptotic pathway in endothelium. APC/EPCR-dependent PAR-1 activation also suppresses the pro-apoptotic p53 transcription factor inhibiting caspase-3 activation blocking the intrinsic apoptotic pathway. Also, APC suppresses the nuclear factor kappa-light-chain-enhancer of activated B cells (NFκB)-dependent transcriptional activation of matrix metallopeptidase 9 (MMP-9), thereby blocking the breakdown of the BBB basement membrane. Furthermore, APC blocks the expression of proinflammatory cytokines limiting inflammation by controlling NFκB nuclear translocation. APCs cytoprotective effects on endothelial cells require EPCR and PAR-1 to cross-activate sphingosine 1-phosphate receptor 1 (S1PR1). Cross-activation of S1PR1 triggers Ras-related C3 botulinum toxin substrate 1 (Rac1) leading to stabilization of cytoskeleton, thereby boosting the integrity of the BBB. B) In neurons, APC/EPCR is cytoprotective via PAR-1 and PAR3 which inhibits caspase-8 upstream of caspase-3 and thereby limiting the extrinsic apoptotic pathway. Also, an APC-PAR-1-PAR3 pathway block p53 activation in injured neurons, thereby blocking the caspase-9-dependent intrinsic apoptotic pathway. Furthermore, APC promotes neurogenesis via a PAR-1-PAR3- S1PR1-Akt pathway. C) APC’s inhibition of NFκB-dependent transcriptional expression of different proinflammatory cytokines suppresses microglial activation.
